Operon: thdF to noc operon
Species: Bacillus subtilis 168
Database: SubtiWiki

Genes in order:
1. thdF (BSU_41020): part of 5-carboxymethylaminomethyluridine-tRNA synthase complex (with GidA)
2. gidA (BSU_41010): part of 5-carboxymethylaminomethyluridine-tRNA synthase complex (with ThdF)
3. gidB (BSU_41000): 7-methylguanosine methyltransferase specific for the 16S rRNA
4. noc (BSU_40990): effector of nucleoid occlusion

Activated by: comK
Repressed by: dnaA
